# Niridazole (USAN/INN)
KEGG drug D05170

Properties:
* Formula: C6H6N4O3S
* Exact mass: 214.0161
* Mol weight: 214.20

Efficacy:
* Antischistosomal

Classification:
* Anatomical Therapeutic Chemical (ATC) classification > P ANTIPARASITIC PRODUCTS, INSECTICIDES AND REPELLENTS > P02 ANTHELMINTICS > P02B ANTITREMATODALS > P02BX Other antitrematodal agents > P02BX02 Niridazole
* Antimicrobials > Antiparasitics > Antitrematodal agents > Others

Comment:
* Nitrothiazole derivative
* Same as: C19268
* ATC code: P02BX02

Cross-references:
* CAS: 61-57-4
* PubChem: 47206894
* ChEBI: 82349
* LigandBox: D05170
* NIKKAJI: J2.343D
